2-amino-5-chlorophenol:oxygen 1,6-oxidoreductase (decyclizing)
KEGG reaction R10521

Equation
2-Amino-5-chlorophenol + Oxygen <=> 2-Amino-5-chloromuconate 6-semialdehyde

Compounds
- Oxygen (C00007, O2)
- 2-Amino-5-chlorophenol (C20669, C6H6ClNO)
- 2-Amino-5-chloromuconate 6-semialdehyde (C20670, C6H6ClNO3)

Substrate-product pairs
- 2-Amino-5-chlorophenol / 2-Amino-5-chloromuconate 6-semialdehyde (RC00643)

Enzymes
- 2-amino-5-chlorophenol 1,6-dioxygenase (EC 1.13.11.76)

Cross-references
- RHEA: 37546
